BIRC7 (baculoviral IAP repeat containing 7)
Signalling relations curated in SPIKE. Organism: Homo sapiens.

- Member of: IAP-fam (family); BIRC (family)
- Downstream: BIRC7 inhibits (-) DIABLO by physical interaction [Flygare 2009, PMID 19284370]
- Interacts with: HTRA2 (Y2H) [PMID 11801603, 17145710]; DIABLO (Y2H) [PMID 11801603, 17145710]; CASP9 (Y2H) [PMID 11024045, 17145710]; CASP3 (Y2H) [PMID 11084335, 17145710]